EC 3.2.1.37: xylan 1,4-beta-xylosidase

Other names: 1,4-beta-D-xylan xylohydrolase; beta-xylosidase; exo-1,4-beta-xylosidase; xylobiase
Class: Hydrolases (EC 3.-.-.-) > Glycosylases (EC 3.2.-.-) > Glycosidases, i.e. enzymes hydrolyzing O- and S-glycosyl compounds (EC 3.2.1.-)
Reaction catalysed:
- Hydrolysis of (1->4)-beta-D-xylans, to remove successive D-xylose residues from the non-reducing termini
Comments:
- Also hydrolyzes xylobiose.
- Some other exoglycosidase activities have been found associated with this enzyme in sheep liver.
Pathways recorded on its proteins:
- Glycan degradation; xylan degradation (24)
- Glycan metabolism; beta-D-glucan degradation (1)
- Glycan metabolism; cellulose degradation (1)

Swiss-Prot proteins (45 in 33 organisms):
- Arabidopsis thaliana (Mouse-ear cress): BXL4 (Q9FLG1)
- Aspergillus aculeatus: xlnD (C0STH4)
- Aspergillus awamori (Black koji mold): xlnD (Q4AEG8)
- Aspergillus clavatus (strain ATCC 1007 / CBS 513.65 / DSM 816 / NCTC 3887 / NRRL 1 / QM 1276 / 107): bxlB (A1CCL9), xlnD (A1CND4)
- Aspergillus fischeri (strain ATCC 1020 / DSM 3700 / CBS 544.65 / FGSC A1164 / JCM 1740 / NRRL 181 / WB 181) (Neosartorya fischeri): xlnD (A1DJS5)
- Aspergillus flavus (strain ATCC 200026 / FGSC A1120 / IAM 13836 / NRRL 3357 / JCM 12722 / SRRC 167): bxlB (B8NYD8), xlnD (B8MYV0)
- Aspergillus fumigatus (strain ATCC MYA-4609 / CBS 101355 / FGSC A1100 / Af293) (Neosartorya fumigata): bxlB (Q4WFI6), xlnD (Q4WRB0)
- Aspergillus fumigatus (strain CBS 144.89 / FGSC A1163 / CEA10) (Neosartorya fumigata): bxlB (B0Y0I4), xlnD (B0XP71)
- Aspergillus japonicus: xlnD (B6EY09)
- Aspergillus nidulans (strain FGSC A4 / ATCC 38163 / CBS 112.46 / NRRL 194 / M139) (Emericella nidulans): bxlB (Q5ATH9), xlnD (Q5BAS1)
- Aspergillus niger: xlnD (O00089)
- Aspergillus niger (strain ATCC MYA-4892 / CBS 513.88 / FGSC A1513): xlnD (A2QA27)
- Aspergillus oryzae (strain ATCC 42149 / RIB 40) (Yellow koji mold): bxlB (Q2TYT2), xlnD (Q2UR38)
- Aspergillus terreus (strain NIH 2624 / FGSC A1156): bxlB (Q0CB82), xlnD (Q0CMH8)
- Bacillus pumilus (Bacillus mesentericus): xynB (P07129)
- Bacillus subtilis (strain 168): xynB (P94489)
- Bacteroides ovatus: xsa (P49943)
- Butyrivibrio fibrisolvens: xylB (P45982)
- Caldicellulosiruptor owensensis (strain ATCC 700167 / DSM 13100 / OL): Calow_0296 (E4Q361)
- Caldicellulosiruptor saccharolyticus (Caldocellum saccharolyticum): xynB (P23552)
- Dickeya chrysanthemi (Pectobacterium chrysanthemi) (Erwinia chrysanthemi): bgxA (Q46684)
- Escherichia coli (strain K12): yagH (P77713)
- Geobacillus stearothermophilus (Bacillus stearothermophilus): xylA (P45702), xylA (P45704), xynB (Q9ZFM2)
- Medicago sativa (Alfalfa): Xyl1 (P86450)
- Medicago sativa subsp. varia (Alfalfa) (Medicago varia): Xyl1 (A5JTQ2), Xyl2 (A5JTQ3)
- Mycothermus thermophilus (Soft-rot fungus) (Humicola insolens): XylL43A (V9TNS0), Xyl43B (V9TT49)
- Phanerodontia chrysosporium (White-rot fungus) (Sporotrichum pruinosum): Xyl5 (W8QRE4)
- Thermoanaerobacterium saccharolyticum: xynB (P36906)
- Thermoanaerobacterium saccharolyticum (strain DSM 8691 / JW/SL-YS485): xynB (O30360)
- Thermoclostridium stercorarium (Clostridium stercorarium): xylA (P48790)
- Trichoderma koningii (Hypocrea koningii): xyl1 (P48792)
- Xylanibacter ruminicola (Prevotella ruminicola): Q9WXE8, xynB (P48791)
- Xylanibacter ruminicola (strain ATCC 19189 / DSM 19721 / CIP 105475 / JCM 8958 / 23) (Prevotella ruminicola): xyl3A (D5EY15)
